toluate 1,2-dioxygenase beta subunit (xylY, PA2517)

Organism: Pseudomonas aeruginosa PAO1
Location: Cytoplasmic
General function: carbon utilization, aromatic compound catabolic process, cellular catabolic process, cellular aromatic compound metabolic process, oxidation-reduction process
Specific function: oxidoreductase activity, acting on paired donors, with incorporation or reduction of molecular oxygen, NAD(P)H as one donor, and incorporation of two atoms of oxygen into one donor, catalytic activity

Gene Ontology:
Function: oxidoreductase activity, acting on paired donors, with incorporation or reduction of molecular oxygen, NAD(P)H as one donor, and incorporation of two atoms of oxygen into one donor; catalytic activity
Process: carbon utilization; aromatic compound catabolic process; cellular catabolic process; cellular aromatic compound metabolic process; oxidation-reduction process